Type: protein
Organism: Homo sapiens

Curated causal relations that act on it:
- CDK1 (Cyclin-dependent kinase 1) up-regulates [this protein] by phosphorylation at Ser120 (LDEPNPNsPANSQAA).
  Evidence (PMID 11953320; Homo sapiens): Hhr6a is phosphorylated in vitro by cdk-1 and -2 on ser120, a residue conserved in all hhr6a homologues, resulting in a 4-fold increase in its ubiquitin-conjugating activity.
- CDK2 (Cyclin-dependent kinase 2) up-regulates [this protein] by phosphorylation at Ser120 (LDEPNPNsPANSQAA).
  Evidence (PMID 11953320; Homo sapiens): Hhr6a is phosphorylated in vitro by cdk-1 and -2 on ser120, a residue conserved in all hhr6a homologues, resulting in a 4-fold increase in its ubiquitin-conjugating activity.
- CDK9 (Cyclin-dependent kinase 9) up-regulates the activity of [this protein] by phosphorylation at Ser120 (LDEPNPNsPANSQAA).
  Evidence (PMID 22722497; Homo sapiens): CDK9 phosphorylates RNA polymerase II CTD at serine 2 to recruit the RNF20/40 E3 ubiquitin ligase, which is required for H2Bub1, and phosphorylates [this protein] at serine 120 to increase its activity in regulating H2Bub1.
- Ub:E1 (UBA1 substrate) (complex: UBA1, Ubiquitin) up-regulates the activity of [this protein] by ubiquitination.
  Evidence (PMID 34199813; Homo sapiens): The ubiquitination process is mediated sequentially by three classes of enzymes consisting of a Ub-activating enzyme E1, a Ub-conjugating enzyme E2, and a Ub ligase E3. Ub is first activated by E1 in an adenosine 5′-triphosphate (ATP)-dependent manner t
- Ub:E1 (UBA6 substrate) (complex: UBA6, Ubiquitin) up-regulates the activity of [this protein] by ubiquitination.
  Evidence (PMID 34199813; Homo sapiens): The ubiquitination process is mediated sequentially by three classes of enzymes consisting of a Ub-activating enzyme E1, a Ub-conjugating enzyme E2, and a Ub ligase E3. Ub is first activated by E1 in an adenosine 5′-triphosphate (ATP)-dependent manner t

Regulated entity: UBE2A
Identifier: P49459
Protein name: Ubiquitin-conjugating enzyme E2 A